Mipsagargin (USAN/INN)
KEGG drug D10715

[Properties]
* Formula: C66H100N6O27
* Exact mass: 1408.6636
* Mol weight: 1409.52

[Efficacy]
* Antineoplastic

[Targets]
* ATP2A

[Classification]
* Target-based classification of drugs > Enzymes > Hydrolases (EC3) > ATPase > ATP2A
* Prodrugs [br08324.html]

[Comment]
* Active form of prodrug: 12ADT-Asp
* Treatment of PSMA-expressing cancers including hepatocellular carcinoma and prostate cancer

[Cross-references]
* CAS: 1245732-48-2
* PubChem: 254741676
